Firsocostat (USAN/INN)
KEGG drug D11640

Properties:
- Formula: C28H31N3O8S
- Exact mass: 569.1832
- Mol weight: 569.63

Efficacy:
- Acetyl-CoA carboxylase inhibitor

Targets:
- ACACA
- ACACB

Pathways of the targets:
- Fatty acid biosynthesis (hsa00061)
- Fatty acid metabolism (hsa01212)
- Insulin signaling pathway (hsa04910)
- Glucagon signaling pathway (hsa04922)

Classification:
- Target-based classification of drugs > Enzymes > Ligases (EC6) > Acetyl-CoA carboxylase > ACACA
- Target-based classification of drugs > Enzymes > Ligases (EC6) > Acetyl-CoA carboxylase > ACACB

Comment:
- Treatment of metabolic disorders characterized by dysregulated fatty acid metabolism

Cross-references:
- CAS: 1434635-54-7
- PubChem: 405226507
